MNXR172241: reaction in the MetaNetX namespace

Reaction: CMP (MNXM1103302) + Sialylated fetuin (MNXM169109) = CMP-N-acetyl-beta-neuraminate (MNXM1103953) + Fetuin (MNXM163809)
Not balanced or not checked.
Compounds:
- CMP (MNXM1103302; chebi:60377), C9H12N3O8P, charge -2, SMILES NC1=NC(=O)N([C@@H]2O[C@H](COP(=O)([O-])[O-])[C@@H](O)[C@H]2O)C=C1
- Sialylated fetuin (MNXM169109; sabiorkM:28589)
- CMP-N-acetyl-beta-neuraminate (MNXM1103953; chebi:57812), C20H29N4O16P, charge -2, SMILES CC(=O)N[C@H]1[C@H]([C@H](O)[C@H](O)CO)O[C@](OP(=O)([O-])OC[C@H]2O[C@@H](N3C=CC(N)=NC3=O)[C@H](O)[C@@H]2O)(C(=O)[O-])C[C@@H]1O
- Fetuin (MNXM163809; sabiorkM:28590)
EC numbers: 2.4.99; 2.4.99.1 (Transferred entry: 2.4.3.1); 2.4.99.6 (Transferred entry: 2.4.3.6); 2.4.99.7 (Transferred entry: 2.4.3.7); 2.4.99.8 (Transferred entry: 2.4.3.8)

The same reaction in each source database:
- SABIO-RK 14355: CMP-N-acetylneuraminate + Fetuin = CMP + Sialylated fetuin
